A KEGG ortholog group

Functional classification
* KEGG Orthology (KO) > Brite Hierarchies > Protein families: metabolism > Peptidases and inhibitors
* Peptidases and inhibitors > Cysteine peptidases > Family C14: caspase family

Name of this ortholog: metacaspase
KEGG ortholog K22684
Symbol: MCA
EC: 3.4.22.-

Genes in model organisms
* Saccharomyces cerevisiae (budding yeast): MCA1
* Arabidopsis thaliana (thale cress): MC1, MC8, MC7, MC6, MC5, MC4, MC2, MC9, MC3
* Schizosaccharomyces pombe (fission yeast): pca1
* Oryza sativa japonica (Japanese rice): 136354091, 4327953, 4333009, 4333010, 4333011, 4333012, 4339205, 4339206, 4349416

Cross-references
* COG: COG4249
* GO: 0004198

References
* Madeo F et al. A caspase-related protease regulates apoptosis in yeast. Mol Cell 9:911-7 (2002) doi:10.1016/S1097-2765(02)00501-4
* Vercammen D et al. Type II metacaspases Atmc4 and Atmc9 of Arabidopsis thaliana cleave substrates after arginine and lysine. J Biol Chem 279:45329-36 (2004) doi:10.1074/jbc.M406329200
* Coll NS et al. Arabidopsis type I metacaspases control cell death. Science 330:1393-7 (2010) doi:10.1126/science.1194980
